One subsystem of iE2348C_1286, a genome-scale metabolic model of Escherichia coli O127:H6 str. E2348/69: 1 reaction.

1. Urocanase, EC 4.2.1.49
   H2O + Urocanate -> 4-Imidazolone-5-propanoate  (cytosol) Closed in the default model.

Subsystem: Histidine metabolism